# Pancreatic thread protein (UniProt Q56JW0, BMDBP02027)

Organism: Bos taurus
Type: enzyme
General function: Involved in sugar binding

## Associated metabolites
Sucrose